Organism: Homo sapiens

Regulation collected from pathway and interaction resources:
- EPN1 (Epsin-1) activates [this complex] [SIGNOR; PMID 24789820]
- EPS15 (Epidermal growth factor receptor substrate 15) activates [this complex] [SIGNOR; PMID 24789820]
- FCHO1 (F-BAR domain only protein 1) activates [this complex] [SIGNOR; PMID 24789820]
- FCHO2 (F-BAR domain only protein 2) activates [this complex] [SIGNOR; PMID 24789820]
- HSPA8 (Heat shock cognate 71 kDa protein) inhibits [this complex] [SIGNOR; PMID 24789820]
- ITSN1 (Intersectin-1) activates [this complex] [SIGNOR; PMID 24789820]

Target: AP2A2+AP2B1+AP2M1+AP2S1+CHEBI:18348+CLTA+CLTB+CLTC+CLTCL1
Identifier: complex of CHEBI:18348_O94973_P09496_P09497_P53675_P53680_P63010_Q00610_Q96CW1